D-Galactose 1-phosphate (cpd00348) in ModelSEED biochemistry

formula C6H11O9P, charge -2, mass 259.0; SMILES O=P([O-])([O-])O[C@H]1O[C@H](CO)[C@H](O)[C@H](O)[C@H]1O; InChIKey HXXFSFRBOHSIMQ-FPRJBGLDSA-L

Synonyms: 1-O-phosphonato-alpha-D-galactopyranose; D-galactose-1-phosphate; alpha-D-Gal-1-P; alpha-D-Galactopyranose 1-phosphate; alpha-D-Galactose 1-phosphate; alpha-D-Galactose1-phosphate; alpha-D-galactopyranose 1-phosphate; alpha-D-galactopyranose, 1-(dihydrogen phosphate)

KEGG C00446; MetaCyc GALACTOSE-1P; ChEBI 58336; BiGG gal1p

Formed in:
- ATP + Galactose <=> ADP + H+ + D-Galactose 1-phosphate (rxn00808, EC 2.7.1.6)
- Phosphate + Lacto-N-biose <=> N-Acetyl-D-glucosamine + D-Galactose 1-phosphate (rxn03634, EC 2.4.1.211)
- Phosphate => N-Acetyl-D-glucosamine + D-Galactose 1-phosphate (rxn07024, EC 2.4.1.211)
- D-Galactose 1-phosphate [inside] <=> D-Galactose 1-phosphate [outside] (rxn08572)
- H2O + UDP-galactose => 2 H+ + UMP + D-Galactose 1-phosphate (rxn09348, EC 3.6.1.45)
- ATP + beta D-Galactose <=> ADP + H+ + D-Galactose 1-phosphate (rxn15120, EC 2.7.1.6)
- ATP + alpha-D-Galactose <=> ADP + H+ + D-Galactose 1-phosphate (rxn15121, EC 2.7.1.6)
- Phosphate + Lacto-N-biose <=> D-Galactose 1-phosphate + N-Acetyl-beta-D-glucosamine (rxn15537, EC 2.4.1.211)
- Phosphate + beta-D-Galactosyl-(1->4)-L-rhamnose <=> D-Galactose 1-phosphate + L-Rhamnose (rxn16474, EC 2.4.1.247)
- Phosphate + beta-D-Galactosyl-(1->4)-L-rhamnose <=> D-Galactose 1-phosphate + beta-L-Rhamnose (rxn16475, EC 2.4.1.247)
- Phosphate + beta-D-Galactosyl-(1->4)-L-rhamnose <=> D-Galactose 1-phosphate + alpha-L-Rhamnose (rxn16476, EC 2.4.1.247)
- H2O + UDP-glucose => 2 H+ + UMP + D-Galactose 1-phosphate (rxn49891)
Consumed in:
- UTP + H+ + D-Galactose 1-phosphate <=> PPi + UDP-galactose (rxn00355, EC 2.7.7.10)
- UDP-glucose + D-Galactose 1-phosphate <=> UDP-galactose + Glucose-1-phosphate (rxn00701, EC 2.7.7.12)
- H+ + D-Galactose 1-phosphate + TTP <=> PPi + dTDP-galactose (rxn01676, EC 2.7.7.32)
- H2O + D-Galactose 1-phosphate <=> Phosphate + Galactose (rxn08571, EC 3.1.3.10, 3.1.3.94)
- D-Galactose 1-phosphate + UDP-GLUCOSE <=> UDP-galactose + Glucose-1-phosphate (rxn19753, EC 2.7.7.12)
- UDP-glucose + D-Galactose 1-phosphate <=> Glucose-1-phosphate + UDP-D-galactopyranose (rxn37681, EC 2.7.7.12)
- UTP + H+ + D-Galactose 1-phosphate <=> PPi + UDP-D-galactopyranose (rxn42452, EC 2.7.7.10, 2.7.7.64)
- H+ + D-Galactose 1-phosphate + TTP <=> PPi + dTDP-D-galactose (rxn49123)